ARID3B (AT-rich interaction domain 3B)
Homo sapiens, CollecTRI2

Regulator class: DNA-binding transcription factor
Content: signed links from curated resources and from text mining of abstracts (ExTRI2); counts in brackets are statements of an increase or a decrease

Activated targets (15):
- MYC (MYC proto-oncogene, bHLH transcription factor): ExTRI2; PMID 31415216
- TP53 (tumor protein p53): ExTRI2; PMID 26519881
- FZD5 (frizzled class receptor 5): ExTRI2; PMID 26121572
- CD44 (CD44 molecule (IN blood group)): ExTRI2; PMID 25327563
- NOTCH2 (notch receptor 2): ExTRI2; PMID 25327563
- CDK1 (cyclin dependent kinase 1): ExTRI2 (2 up, 0 down); PMID 33649863
- PROM1 (prominin 1): ExTRI2 (2 up, 0 down); PMID 29662326, 25327563
- EGFR (epidermal growth factor receptor): ExTRI2; PMID 26121572
- CCNE1 (cyclin E1): ExTRI2 (2 up, 0 down); PMID 33649863
- CD274 (CD274 molecule): ExTRI2 (2 up, 0 down); PMID 32483441
- TP53I3 (tumor protein p53 inducible protein 3): ExTRI2; PMID 26519881
- BBC3 (BCL2 binding component 3): ExTRI2; PMID 26519881
- VEGFA (vascular endothelial growth factor A): ExTRI2; PMID 31415216
- RBL1 (RB transcriptional corepressor like 1): ExTRI2; PMID 33649863
- LGR5 (leucine rich repeat containing G protein-coupled receptor 5): ExTRI2; PMID 25327563

Repressed targets (7):
- BHLHE40 (basic helix-loop-helix family member e40): ExTRI2; PMID 25336743
- CXCL8 (C-X-C motif chemokine ligand 8): ExTRI2 (0 up, 2 down); PMID 29660434
- SELE (selectin E): ExTRI2; PMID 29660434
- WNT1 (Wnt family member 1): ExTRI2 (1 up, 1 down); PMID 31415216
- HMGA1 (high mobility group AT-hook 1): ExTRI2 (1 up, 1 down); PMID 31415216
- ICAM1 (intercellular adhesion molecule 1): ExTRI2; PMID 29660434
- LIMS2 (LIM zinc finger domain containing 2): ExTRI2; PMID 25336743

Targets with no sign in the literature, given a positive sign by the database's default rules (3):
- WNT5A (Wnt family member 5A): ExTRI2; PMID 26121572
- POU5F1 (POU class 5 homeobox 1): ExTRI2; PMID 25858147
- SOX2 (SRY-box transcription factor 2): ExTRI2; PMID 25858147
